Pathway figure: Three pathways of Trp metabolism in the human body
Paper: Aberrant Tryptophan Metabolism Manipulates Osteochondral Homeostasis. Tingwen Xiang, et al. Research (Wash D C). 2025 Jun 10;8(NA). PMC12150400, F1
Candidate Homo sapiens genes, from OCR of the figure and alias matching: KMO, KYNU, AANAT, ASMT

Caption: Three pathways of Trp metabolism in the human body. (A) Kyn pathway: Trp undergoes conversion to NFK via 3 rate-limiting enzymes—IDO1, IDO2, and TDO—and then is deacylated to Kyn by arylformamidase. Kyn can be converted to KYNA by KAT, AA by KYNU, or 3-HK by KMO. KAT catalyzes the conversion of 3-HK to XANA, whereas KYNU catalyzes it to 3-HAA and alanine, and then the former becomes QA, and the latter is converted to pyruvate through transamination. (B) 5-HT pathway: TpH catalyzes Trp into 5-HTP, which is decarboxylated to form 5-HT under AADC. 5-HT produces NAS by AANAT, then to melatonin by ASMT. Alternatively, 5-HT can also be catalyzed into 5-HIAA by MAO. (C) Indole pathway: TrpD catalyzes Trp to tryptamine, further processed into IE, indole-3-acetate, and IAA. Skatole and IAld are identified as the metabolites of IAA. Tryptophanase converts Trp into IAld, IAA, IPA, and indole. Indole can be further metabolized into IS and indole-3-carboxylic acid. Trp converts into IPγA mediated by ArAT, which performs as a precursor of ILA, IAcr, and IAA. [All original elements used in the schematic figures are acquired from Servier Medical Art (http://smart.servier.com/).]
